EC 6.3.2.B2: murein peptide ligase (BRENDA)
BRENDA pathways: peptidoglycan biosynthesis
KEGG pathways: Peptidoglycan biosynthesis
MetaCyc pathways: UDP-N-acetylmuramoyl-pentapeptide biosynthesis I (meso-diaminopimelate containing); UDP-N-acetylmuramoyl-pentapeptide biosynthesis II (lysine-containing); UDP-N-acetylmuramoyl-pentapeptide biosynthesis III (meso-diaminopimelate containing); peptidoglycan recycling I; peptidoglycan recycling II

Protein in Psychrobacter arcticus: mpl (Q4FVQ2) (gene mpl) [Das 2011]
Natural substrates and products in Psychrobacter arcticus: ATP + L-alanyl-gamma-D-glutamyl-meso-diaminopimelate + UDP-MurNAc -> ADP + phosphate + UDP-N-acetylmuramoyl-L-alanyl-gamma-D-glutamyl-meso-diaminopimelate [Das 2011]
Substrates and products in Psychrobacter arcticus: ATP + L-alanine + UDP-MurNAc -> ADP + phosphate + UDP-N-acetylmuramoyl-L-alanine [Das 2011]; ATP + L-alanyl-gamma-D-glutamate + UDP-MurNAc -> ADP + phosphate + UDP-N-acetylmuramoyl-L-alanyl-gamma-D-glutamate [Das 2011]; ATP + L-alanyl-gamma-D-glutamyl-L-lysine + UDP-MurNAc -> ADP + phosphate + UDP-N-acetylmuramoyl-L-alanyl-gamma-D-glutamyl-L-lysine [Das 2011]; ATP + L-alanyl-gamma-D-glutamyl-L-lysyl-D-alanine + UDP-MurNAc -> ADP + phosphate + UDP-N-acetylmuramoyl-L-alanyl-L-lysyl-D-alanine [Das 2011]; ATP + L-alanyl-gamma-D-glutamyl-meso-diaminopimelyl-D-alanine + UDP-MurNAc -> ADP + phosphate + UDP-N-acetylmuramoyl-L-alanyl-gamma-D-glutamyl-meso-diaminopimelyl-D-alanine [Das 2011]; ATP + L-alanyl-gamma-D-glutamyl-meso-diaminopimelyl-D-alanyl-D-alanine + UDP-MurNAc -> ADP + phosphate + UDP-N-acetylmuramoyl-L-alanyl-gamma-D-glutamyl-meso-diaminopimelyl-D-alanyl-D-alanine [Das 2011]; substrate specificity of Mpl, overview. No activity with L-Ala-c-D-Glu-L-Lys-D-Ala-D-Ala [Das 2011]
Cofactors in Psychrobacter arcticus: ATP [Das 2011]
Metals and ions in Psychrobacter arcticus: Mg2+ (required) [Das 2011]
kcat in Psychrobacter arcticus: 0.0017 s-1 for L-alanyl-gamma-D-glutamyl-L-lysyl-D-alanine (pH 8.4, temperature not specified in the publication, recombinant His-tagged enzyme) [Das 2011]; 0.0042 s-1 for L-alanyl-gamma-D-glutamyl-L-lysine (pH 8.4, temperature not specified in the publication, recombinant His-tagged enzyme) [Das 2011]; 0.0117 s-1 for L-alanine (pH 8.4, temperature not specified in the publication, recombinant His-tagged enzyme) [Das 2011]; 0.023 s-1 for L-alanyl-gamma-D-glutamate (pH 8.4, temperature not specified in the publication, recombinant His-tagged enzyme) [Das 2011]; 0.088 s-1 for L-alanyl-gamma-D-glutamyl-meso-diaminopimelyl-D-alanyl-D-alanine (pH 8.4, temperature not specified in the publication, recombinant His-tagged enzyme) [Das 2011]; 0.098 s-1 for L-alanyl-gamma-D-glutamyl-meso-diaminopimelyl-D-alanine (pH 8.4, temperature not specified in the publication, recombinant His-tagged enzyme) [Das 2011]; 4.33 s-1 for L-alanyl-gamma-D-glutamyl-meso-diaminopimelate (pH 8.4, temperature not specified in the publication, recombinant His-tagged enzyme) [Das 2011]
Function in Psychrobacter arcticus: evolution (Mpl and MurC-F enzymes have three domains that are classified in Pfam families, PF01225 Mur ligase catalytic domain, PF08245 Mur ligase middle domain, and PF02875 Mur ligase glutamate binding/C-terminal domain, structure comparisons, overview) [Das 2011]; unique sequence-structure relationships of Mpl proteins, overview, Residues Arg357, Arg358, Phe374, Ala375, His376, His377, Glu402, Pro403, Arg404, Ser405, Asn406, Thr407, Ser483, Asn484 and Gly485 may be important in binding tri, tetra, and pentapeptide substrates [Das 2011]; physiological function (in Gram-negative bacteria, 30-60% of the bacterial cell wall is recycled during each generation. Part of this recycling process involves the murein peptide ligase, which attaches the breakdown product, the tripeptide L-alanyl-gamma-D-glutamyl-meso-diaminopimelate, to UDP-MurNAc) [Das 2011]
Localisation in Psychrobacter arcticus: cytoplasm [Das 2011]
Subunits in Psychrobacter arcticus: x * 57187, His-tagged enzyme, sequence calculation, x * 57000, recombinant His-tagged enzyme, SDS-PAGE [Das 2011]; PaMpl can be divided into 3 distinct domains: the N-terminal UDPMurNAc-binding domain (residues 1-102), the middle ATP-binding domain (residues 103-357) and the C-terminal tripeptide-binding domain (residues 358-505) [Das 2011]
Molecular weight in Psychrobacter arcticus: 57000 Da (x * 57187, His-tagged enzyme, sequence calculation, x * 57000, recombinant His-tagged enzyme, SDS-PAGE) [Das 2011]; 57187 Da (x * 57187, His-tagged enzyme, sequence calculation, x * 57000, recombinant His-tagged enzyme, SDS-PAGE) [Das 2011]
pH optimum in Psychrobacter arcticus: 8.4 (assay at) [Das 2011]
Crystal structure in Psychrobacter arcticus: purified enzyme, X-ray diffraction structure determination and analysis at 1.65 A resolution [Das 2011]
Cloning in Psychrobacter arcticus: gene mpl, chromosomal mpl gene, DNA and mino acid sequence determination and analysis, expression of His-tagged enzyme in an Escherichia coli chromosomal mpl gene-deficient mutant strain MLD2502 [Das 2011]
Purification in Psychrobacter arcticus: recombinant His-tagged enzyme from Escherichia coli strain MLD2502 by nickel and cobalt affinity chromatography [Das 2011]
Names used in Psychrobacter arcticus: Mpl [Das 2011]

Protein in Psychrobacter arcticus 273-4: mpl (Q4FVQ2) (gene mpl) [Das 2011]
Natural substrates and products in Psychrobacter arcticus 273-4: ATP + L-alanyl-gamma-D-glutamyl-meso-diaminopimelate + UDP-MurNAc -> ADP + phosphate + UDP-N-acetylmuramoyl-L-alanyl-gamma-D-glutamyl-meso-diaminopimelate [Das 2011]
Substrates and products in Psychrobacter arcticus 273-4: ATP + L-alanine + UDP-MurNAc -> ADP + phosphate + UDP-N-acetylmuramoyl-L-alanine [Das 2011]; ATP + L-alanyl-gamma-D-glutamate + UDP-MurNAc -> ADP + phosphate + UDP-N-acetylmuramoyl-L-alanyl-gamma-D-glutamate [Das 2011]; ATP + L-alanyl-gamma-D-glutamyl-L-lysine + UDP-MurNAc -> ADP + phosphate + UDP-N-acetylmuramoyl-L-alanyl-gamma-D-glutamyl-L-lysine [Das 2011]; substrate specificity of Mpl, overview. No activity with L-Ala-c-D-Glu-L-Lys-D-Ala-D-Ala [Das 2011]

References:
[Das 2011] Das, D.; Herve, M.; Feuerhelm, J.; Farr, C.; Chiu, H.; Elsliger, M.; Knuth, M.; Klock, H.; Miller, M.; Godzik, A.; Lesley, S.; Deacon, A.; Mengin-Lecreulx, D.; Wilson, I. Structure and function of the first full-length murein peptide ligase (Mpl) cell wall recycling protein (2011), PLoS ONE, 6, e17624.